In vivo safety evaluations of MOv18 IgE
IgE Antibodies: From Structure to Function and Clinical Translation. Brian J. Sutton, et al. Antibodies (Basel). 2019 Mar;8(1):19. PMC6640697, Figure 13

In vivo safety evaluations of MOv18 IgE. A surrogate syngeneic tumour model in immunocompetent WAG rats was designed to evaluate the safety profile of MOv18 IgE. Rat CC531 colon adenocarcinoma cells, engineered to express the human FRα, were administered i.v. to grow as lung metastases and animals were treated with either rat MOv18 IgE or the IgG2b equivalent. This model demonstrated the superior efficacy of IgE compared with the IgG counterpart (representative images of Indian ink-stained lungs shown). Efficacy was observed in the absence of any adverse clinical observations, off-target toxicities (H&E-stained spleen shown), or haematological or biochemical changes. Furthermore, no evidence of cytokine storm (lack of IL-6 or IFNγ upregulation) or allergic response (lack of IL-4 upregulation) was detected. In the same model, MOv18 IgE treatment was associated with the restriction of tumour growth, alongside enhanced immune cell infiltration in tumours (H&E-stained lung shown) and elevated immunological pathway activation gene signatures. Additionally, increased tumour and serum TNFα were measured in association with IgE treatment. Figure adapted by permission from John Wiley & Sons, Inc. (Josephs, D.H. et al. An immunologically relevant rodent model demonstrates safety of therapy using a tumour-specific IgE. Allergy 2018, 73, 2328–2341 []).

Automatic matches of the figure's words to Homo sapiens gene names (unchecked): PTK2B, SYK, PTPN6, ITGB1, B2M, MAPK3
